Recon3D: Dietary fiber binding
Organism: Homo sapiens
12 reactions.

- Glycocholate + Beta-Glucans → Beta Glucan-Glycocholate Complex in the extracellular space. Binding of Betaglucans with Glycocholate, no gene assigned. PMID 17251929, 18302966. oxidized beta glucan forms binds the bile acids more effectively. beta glucan binds bile acids and leads to enhanced excretion, there by the 7-alpha hydroxylase pathway is activated laeding to increased cholesterol catabolism for synthesis of more bile acids (regulates cholesterol metabolism). however the decreased serum cholesterol levels are brought about by many other cumulative effects (water unstirred action of dieatary fibres, glycemic role etc) (PMID: 18302966, Gunness P, Gidley MJ. (2010). Food & Function 1: 149-55).
- Taurocholic acid + Beta-Glucans → Beta Glucan-Taurocholic Acid Complex in the extracellular space. Binding of Betaglucans with Taurocholate, no gene assigned. PMID 17251929, 18302966. oxidized beta glucan forms binds the bile acids more effectively. beta glucan binds bile acids and leads to enhanced excretion, there by the 7-alpha hydroxylase pathway is activated laeding to increased cholesterol catabolism for synthesis of more bile acids (regulates cholesterol metabolism). however the decreased serum cholesterol levels are brought about by many other cumulative effects (water unstirred action of dieatary fibres, glycemic role etc) (PMID: 18302966, Gunness P, Gidley MJ. (2010). Food & Function 1: 149-55).
- Beta-Glucans + Taurodeoxycholic Acid → Beta Glucan-Taurodeoxycholic Acid Complex in the extracellular space. Binding of Betaglucans with Taurodeoxycholate, no gene assigned. PMID 17251929, 18302966. oxidized beta glucan forms binds the bile acids more effectively. beta glucan binds bile acids and leads to enhanced excretion, there by the 7-alpha hydroxylase pathway is activated laeding to increased cholesterol catabolism for synthesis of more bile acids (regulates cholesterol metabolism). however the decreased serum cholesterol levels are brought about by many other cumulative effects (water unstirred action of dieatary fibres, glycemic role etc) (PMID: 18302966, Gunness P, Gidley MJ. (2010). Food & Function 1: 149-55).
- Deoxycholate + Gums → Guar Gum-Deoxyxholic Acid Complex in the extracellular space. Binding of Guar Gums with Deoxyxholic Acid, no gene assigned. PMID 21611850, 7825524, 18302966. guar gum binds bile acids and leads to enhanced excretion, there by the 7-alpha hydroxylase pathway is activated laeding to increased cholesterol catabolism for synthesis of more bile acids (regulates cholesterol metabolism). however the decreased serum cholesterol levels are brought about by many other cumulative effects (water unstirred action of dieatary fibres, glycemic role etc) (PMID: 18302966, Gunness P, Gidley MJ. (2010). Food & Function 1: 149-55).
- Glycocholate + Gums → Guar Gum-Glycocholate Complex in the extracellular space. Binding of Guar Gums with Glycocholate, no gene assigned. PMID 21611850, 7825524, 18302966. guar gum binds bile acids and leads to enhanced excretion, there by the 7-alpha hydroxylase pathway is activated laeding to increased cholesterol catabolism for synthesis of more bile acids (regulates cholesterol metabolism). however the decreased serum cholesterol levels are brought about by many other cumulative effects (water unstirred action of dieatary fibres, glycemic role etc) (PMID: 18302966, Gunness P, Gidley MJ. (2010). Food & Function 1: 149-55).
- Taurocholic acid + Gums → Guar Gum-Taurocholic Acid Complex in the extracellular space. Binding of Guar Gums with Taurocholate, no gene assigned. PMID 21611850, 7825524, 18302966. guar gum binds bile acids and leads to enhanced excretion, there by the 7-alpha hydroxylase pathway is activated laeding to increased cholesterol catabolism for synthesis of more bile acids (regulates cholesterol metabolism). however the decreased serum cholesterol levels are brought about by many other cumulative effects (water unstirred action of dieatary fibres, glycemic role etc) (PMID: 18302966, Gunness P, Gidley MJ. (2010). Food & Function 1: 149-55).
- H+ + Deoxycholate + Pectin → Pectin-Deoxycholic Acid Complex in the extracellular space. Binding of Pectins with Deoxycholic Acid, no gene assigned. PMID 16925468, 12537466, 9808647, 18302966. pectin binds bile acids and leads to enhanced excretion, there by the 7-alpha hydroxylase pathway is activated laeding to increased cholesterol catabolism for synthesis of more bile acids (regulates cholesterol metabolism). however the decreased serum cholesterol levels are brought about by many other cumulative effects (water unstirred action of dieatary fibres, glycemic role etc) (PMID: 18302966, Gunness P, Gidley MJ. (2010). Food & Function 1: 149-55). pectin also binds more effeciently cholic acid.  one proton added to reactants for elemental balancing.
- H+ + Glycocholate + Pectin → Pectin-Glycocholate Complex in the extracellular space. Binding of Pectins with Glycocholate, no gene assigned. PMID 16925468, 12537466, 9808647, 18302966. pectin binds bile acids and leads to enhanced excretion, there by the 7-alpha hydroxylase pathway is activated laeding to increased cholesterol catabolism for synthesis of more bile acids (regulates cholesterol metabolism). however the decreased serum cholesterol levels are brought about by many other cumulative effects (water unstirred action of dieatary fibres, glycemic role etc) (PMID: 18302966, Gunness P, Gidley MJ. (2010). Food & Function 1: 149-55). pectin also binds more effeciently cholic acid. one proton added to reactants for elemental balancing.
- H+ + Taurocholic acid + Pectin → Pectin-Taurocholic Acid Complex in the extracellular space. Binding of Pectins with Taurocholate, no gene assigned. PMID 16925468, 12537466, 9808647, 18302966. pectin binds bile acids and leads to enhanced excretion, there by the 7-alpha hydroxylase pathway is activated laeding to increased cholesterol catabolism for synthesis of more bile acids (regulates cholesterol metabolism). however the decreased serum cholesterol levels are brought about by many other cumulative effects (water unstirred action of dieatary fibres, glycemic role etc) (PMID: 18302966, Gunness P, Gidley MJ. (2010). Food & Function 1: 149-55). pectin also binds more effeciently cholic acid. one proton added to reactants for elemental balancing.
- Glycocholate + Psyllium → Psillium-Glycocholic Acid Complex in the extracellular space. Binding of Psyllium with Glycocholate, no gene assigned. PMID 18302966. psyllium consists of two parts- arabinoxylan, which is a hemi-cellulose and beta-sitosterol. Psyllium binds bile acids and leads to enhanced excretion, there by the 7-alpha hydroxylase pathway is activated laeding to increased cholesterol catabolism for synthesis of more bile acids (regulates cholesterol metabolism). however the decreased serum cholesterol levels are brought about by many other cumulative effects (water unstirred action of dieatary fibres, glycemic role etc) (PMID: 18302966, Gunness P, Gidley MJ. (2010). Food & Function 1: 149-55).
- Taurocholic acid + Psyllium → Psyllium-Taurocholic Acid Complex in the extracellular space. Binding of Psyllium with Taurocholate, no gene assigned. PMID 18302966. psyllium consists of two parts- arabinoxylan, which is a hemi-cellulose and beta-sitosterol. Psyllium binds bile acids and leads to enhanced excretion, there by the 7-alpha hydroxylase pathway is activated laeding to increased cholesterol catabolism for synthesis of more bile acids (regulates cholesterol metabolism). however the decreased serum cholesterol levels are brought about by many other cumulative effects (water unstirred action of dieatary fibres, glycemic role etc) (PMID: 18302966, Gunness P, Gidley MJ. (2010). Food & Function 1: 149-55).
- Taurodeoxycholic Acid + Psyllium → Psyllium-Taurodeoxycholic Acid Complex in the extracellular space. Binding of Psyllium with Taurodeoxycholate, no gene assigned. PMID 18302966. psyllium consists of two parts- arabinoxylan, which is a hemi-cellulose and beta-sitosterol. Psyllium binds bile acids and leads to enhanced excretion, there by the 7-alpha hydroxylase pathway is activated laeding to increased cholesterol catabolism for synthesis of more bile acids (regulates cholesterol metabolism). however the decreased serum cholesterol levels are brought about by many other cumulative effects (water unstirred action of dieatary fibres, glycemic role etc) (PMID: 18302966, Gunness P, Gidley MJ. (2010). Food & Function 1: 149-55). Deoxycholic acid is a secondary bile salt for